Propanoylagmatine
KEGG compound C02581
Also called: Propionylagmatine

Properties
  Formula: C8H18N4O
  Exact mass: 186.1481
  Mol weight: 186.2547

Cross-references
  PubChem: 5576
  ChEBI: 8480
  NIKKAJI: J2.739.115J
